EC 5.1.1.3: glutamate racemase (BRENDA) (part 1 of 7)
Reaction: L-glutamate = D-glutamate
Class: Isomerases > Racemases and epimerases > Acting on amino acids and derivatives
Synonyms: AAR, BAS0806, BAS4379, BcGR, BsGR, BsRacE, CBL/ALR, cystathionine beta-lyase, D-glutamate racemase, DapF, FnGR, GBAA_0847, GBAA_4717, GLR, GluR, glutamate racemase, glutamic acid racemases, GRL, HpMurI, MetC, More, MurI, RACE, RacE1, RacE2, Racemase, glutamate, Rv1338, TmCBL, wMelCBL
BRENDA pathways: glutamate and glutamine metabolism; peptidoglycan biosynthesis
MetaCyc pathways: UDP-N-acetylmuramoyl-pentapeptide biosynthesis I (meso-diaminopimelate containing); UDP-N-acetylmuramoyl-pentapeptide biosynthesis II (lysine-containing)

Protein:
- Lactiplantibacillus plantarum, Limosilactobacillus fermentum, Pediococcus pentosaceus, Escherichia coli, Levilactobacillus brevis, Lactobacillus sp., Bacillus pumilus, Staphylococcus haemolyticus, Leuconostoc lactis, no activity in Clostridium sp., Pediococcus acidilactici, Streptococcus pneumoniae, Aquifex pyrophilus, Bacillus subtilis, Bacillus anthracis, Enterococcus faecalis, Enterococcus faecium, Helicobacter pylori, Staphylococcus aureus, Mycobacterium tuberculosis, Mycolicibacterium smegmatis, Bacillus licheniformis, Bacillus licheniformis WX-02, Fusobacterium varium, Fusobacterium varium NCTC 10560 / ATCC 8501, Helicobacter pylori 055, Chlamydia trachomatis, Burkholderia cenocepacia, no activity in Homo sapiens [Adams 1972, Soda 1991, Glaser 1960, Diven 1969, Glaser 1970, Nakajima 1986, Glavas 1997, Ashiuchi 1993, Choi 1991, Doublet 1996, Yagasaki 1995, Gallo 1993a, Tanner 1994, Choi 1994, Choi 1992, Liu 1997, Ashiuchi 1995, Ho 1995, Pucci 1995, Doublet 1994, Yoshimura 1993, Doublet 1993, Tanner 1993, Gallo 1993b, Nakajima 1988]
- further papers [Glavas 2001, de Dios 2002, Lee 2002, Taal 2004, Lee 2005, Ruzheinikov 2005, May 2007, Puig 2006, Lundqvist 2007, Sengupta 2006, Breault 2008, Sengupta 2008a, Sengupta 2008b, de Almeida Leone 2008, Mehboob 2009, Puig 2009, Whalen 2010, Jiang 2011, Ramezani 2011, Whalen 2011, Basarab 2012, Pal 2014, Mixcoha 2012, Liechti 2018, Israyilova 2016]
- CU741; Bacillus subtilis CU741 [Ashiuchi 1998]
- IFO 3182; Pediococcus pentosaceus [Ashiuchi 1998]
- IFO 3336; Bacillus subtilis [Oikawa 1999]
- J-99 strain, ARHp80 strain and SS1 strain; Helicobacter pylori [De Jonge 2009]
- JM109/pGR3, overproducer of glutamate racemase and WM335 mutant defective in the gene of glutamate racemase; Escherichia coli [Ashiuchi 2002]
- enzyme genes glr and yrpC; Bacillus subtilis [Kada 2004]
- enzyme occurs exclusively in lactic acid bacteria; Lactic acid bacteria [Nakajima 1988]
- isogenes racE and yrpC; Bacillus subtilis [Kimura 2004]
- subsp. casei and subsp. rhamnosus; Lacticaseibacillus casei [Nakajima 1988]
- aar (Q73GL9) (endosymbiont of Drosophila melanogaster); Wolbachia pipientis, Wolbachia pipientis wMel [Ferla 2017]
- aar (Q9X0Z7); Thermotoga maritima, Thermotoga maritima ATCC 43589, Thermotoga maritima DSM 3109, Thermotoga maritima JCM 10099 [Ferla 2017]
- D7VBA0 (gene murI); Lactiplantibacillus plantarum, Lactiplantibacillus plantarum NC8 [Boehmer 2013]
- murI (A0R1X0); Mycolicibacterium smegmatis, Mycolicibacterium smegmatis ATCC 700084 / mc(2)155 [Poen 2016, Li 2014]
- murI (P56868); Aquifex pyrophilus [Hwang 1999, Mobitz 2004, Puig 2007, Okrasa 2008]
- murI (P9WPW9); Mycobacterium tuberculosis, Mycobacterium tuberculosis ATCC 25618 / H37Rv [Prosser 2016, Poen 2016, Malapati 2018, Morayya 2015]
- murI (Q03469); Limosilactobacillus fermentum [Schonfeld 2004]
- murI (Q836J0); Enterococcus faecalis, Enterococcus faecium [Geng 2008]
- murI (Q8DSQ5); Streptococcus mutans serotype c, Streptococcus mutans serotype c ATCC 700610 / UA159 [Zhang 2016]
- murI (Q8REE6); Fusobacterium nucleatum subsp. nucleatum [Potrykus 2009]
- murI (Q9A1B7); Streptococcus pyogenes [Kim 2007]
- murI (Q9ZLT0); Helicobacter pylori [Basarab 2008, Geng 2009]
- Q6L876; Bacillus subtilis [Spies 2009]
- Q81LA8, Q81UL8; Bacillus anthracis, Bacillus anthracis Sterne 34F2 [Dodd 2007, Oh 2015]
- racE (P94556); Bacillus subtilis, Bacillus subtilis 168 [Potrykus 2009, Dean 2015, Prosser 2016]
- racE (P94556) (CU741; IFO 3336; racE (P94556): IFO 3336); Bacillus subtilis [Ashiuchi 1998]

Reaction and mechanism:
- L-glutamate = D-glutamate (MurI is a member of the two-base mechanism (dual-cysteine) racemase family, where two essential active-site cysteine residues act as catalytic base and acid to stereospecifically de- and reprotonate, respectively, the alpha position of glutamate in order to enact substrate racemization); Mycobacterium tuberculosis [Prosser 2016]
- L-glutamate = D-glutamate (MurI is a member of the two-base mechanism (dual-cysteine) racemase family, where two essential active-site cysteine residues act as catalytic base and acid to stereospecifically de- and reprotonate, respectively, the alpha position of glutamate in order to enact substrate racemization. C185 of BsMurI corresponds to the essential catalytic cysteine residue that deprotonates an incoming L-glutamate substrate (or reprotonates a carbanionic intermediate to form the D-stereoconfiguration)); Bacillus subtilis [Prosser 2016]
- L-glutamate = D-glutamate (analysis of active site, mechanism); Bacillus subtilis [Ruzheinikov 2005]
- L-glutamate = D-glutamate (deprotonation/protonation mechanism for racemization in which the breaking of the carbon-hydrogen bond at C-2 is partially rate-determining); Lactobacillus sp. [Tanner 1993]
- L-glutamate = D-glutamate (deprotonation/protonation mechanism. Two-base mechanism in which one enzymic base deprotonates the substrate, and the conjugate acid of a second enzymic base protonates the resulting intermediate from the opposite face); Lactobacillus sp. [Gallo 1993b]
- L-glutamate = D-glutamate (glutamate racemase faces the difficult task of deprotonating a relatively low acidicity proton, the amino acids R-hydrogen, with a relatively poor base, a cysteine. The titration curves and the pK1/2 values of all of the ionizable residues for different structures leading from reactants to products are analyzed. From these results a concerted mechanism is proposed in which the Cys70 residue deprotonates the R-hydrogen of the substrate while, at the same time, being deprotonated by the Asp7 residue); Aquifex pyrophilus [Puig 2007]
- L-glutamate = D-glutamate (initial step is the proton abstraction from the substrate alpha-carbon atom, which is mediated by an amino acid residue in the enzyme protein); Pediococcus pentosaceus [Nakajima 1988]
- L-glutamate = D-glutamate (molecular dynamics simulations, mechanism by which binding mismatches are propagated into an opening of the active site); Aquifex pyrophilus [Mobitz 2004]
- L-glutamate = D-glutamate (the enzyme uses a two-base mechanism in which two Cys thiolates serve as the general base/acid catalysts. An initial deprotonation event produces a resonance-stabilized carbanionic intermediate that is subsequently protonated on the opposite face to generate the enantiomeric product); Limosilactobacillus fermentum [Glavas 1997]
- L-glutamate = D-glutamate (the enzyme uses a two-base mechanism involving a deprotonation of the substrate at the alpha-position to form an anionic intermediate, followed by a reprotonation in the opposite stereochemical sense. Cys73 is responsible for the deprotonation of D-glutamate and Cys184 is responsible for the deprotonation of L-glutamate); Limosilactobacillus fermentum [Glavas 2001]
- L-glutamate = D-glutamate (the molecular mechanism involves deprotonation of the glutamate alpha-proton, followed by substrate reprotonation on the opposite stereochemical face); Helicobacter pylori [Mixcoha 2012]
- L-glutamate = D-glutamate (two base mechanism, removal of alpha-hydrogen is the rate determining step); Pediococcus pentosaceus [Choi 1992]

Natural substrates and products:
- Chlamydia trachomatis dapF encodes a bifunctional enzyme capable of both D-glutamate racemase and diaminopimelate epimerase, EC 5.1.1.7, activities. Diaminopimelate and glutamate appear to be competitive substrates, indicating that they share an active site despite the racemase reaction requiring the PLP cofactor; Chlamydia trachomatis [Liechti 2018]
- enzyme exhibits both racemization activity and DNA gyrase inhibition. The two activities are unlinked and independent of each other. Enzyme-DNA gyrase interaction influences gyrase activity but has no effect on the racemization activity; Mycobacterium tuberculosis [Sengupta 2008b]
- in addition to racemization activity, enzyme exhibits DNA gyrase activity by preventing DNA binding of gyrase. Sequestration of gyrase results in inhibition of all reactions catalyzed by DNA gyrase. Overexpression additiionally provides protection against ciprofloxacin; Mycolicibacterium smegmatis [Sengupta 2008a]
- the enzyme is a physiologically bifunctional alanine/glutamate racemase (EC 5.1.1.1/EC 5.1.1.3), it is not highly active, but it is clearly sufficient. The metC encoded L-alanine/L-glutamate racemase is a multifunctional CBL/ALR. CBL (EC 4.4.1.13) activity is no longer required in these bacteria; Wolbachia pipientis, Thermotoga maritima, Wolbachia pipientis wMel, Thermotoga maritima DSM 3109, Thermotoga maritima ATCC 43589, Thermotoga maritima JCM 10099 [Ferla 2017]
- the enzyme is an endogenous DNA gyrase inhibitor; Escherichia coli [Ashiuchi 2002]
- D-glutamate <=> L-glutamate (catalytic action of glutamate racemase is driven by its own substrate, D-glutamate); Bacillus subtilis [Puig 2009]
- D-glutamate <=> L-glutamate (enzyme catalyzes the formation of D-glutamate from L-glutamate through a 1,1-proton transfer mechanism which reversibly inverts the stereochemistry at the alpha-carbon of glutamate); Fusobacterium nucleatum subsp. nucleatum [Potrykus 2009]
- L-2-aminoadipic acid -> D-2-aminoadipic acid; Bacillus subtilis, Fusobacterium nucleatum subsp. nucleatum [Potrykus 2009]
- L-Glu -> ? (glutamate racemase is mainly concerned in D-Glu synthesis for poly-gamma-glutamate production); Bacillus subtilis, Bacillus subtilis CU741 [Ashiuchi 1998]
- L-Glu -> ? (the biosynthesis of D-Glu, one of the essential components of bacterial cell-wall peptidoglycan, is catalyzed by glutamate racemase); Escherichia coli, Lactic acid bacteria [Doublet 1996, Ho 1995, Doublet 1994, Nakajima 1988]
- L-glutamate -> D-glutamate; Helicobacter pylori [De Jonge 2009]
- L-glutamate -> D-glutamate (the enzyme is responsible for the synthesis of D-glutamate, an essential building block of the peptidoglycan layer in bacterial cell walls); Aquifex pyrophilus [Hwang 1999]
- L-glutamate <=> D-glutamate; Limosilactobacillus fermentum, Bacillus anthracis, Bacillus subtilis, Enterococcus faecalis, Helicobacter pylori, Lactiplantibacillus plantarum, Lactiplantibacillus plantarum NC8, Bacillus subtilis 168, Mycobacterium tuberculosis, Mycobacterium tuberculosis ATCC 25618 / H37Rv, Mycolicibacterium smegmatis, Mycolicibacterium smegmatis ATCC 700084 / mc(2)155, Bacillus anthracis Sterne 34F2, Chlamydia trachomatis, Burkholderia cenocepacia, Wolbachia pipientis, Thermotoga maritima, Wolbachia pipientis wMel, Thermotoga maritima DSM 3109, Thermotoga maritima ATCC 43589, Thermotoga maritima JCM 10099 [Glavas 2001, Mehboob 2009, Spies 2009, Pal 2014, Mixcoha 2012, Boehmer 2013, Dean 2015, Prosser 2016, Poen 2016, Malapati 2018, Morayya 2015, Oh 2015, Liechti 2018, Israyilova 2016, Ferla 2017]
- L-glutamate <=> D-glutamate (enzyme catalyzes the formation of D-glutamate from L-glutamate through a 1,1-proton transfer mechanism which reversibly inverts the stereochemistry at the alpha-carbon of glutamate); Bacillus subtilis, Fusobacterium nucleatum subsp. nucleatum [Potrykus 2009]

Substrates and products:
- enzyme does not catalyze the exchange between 2-oxolutarate and DL-Glu; Lactiplantibacillus plantarum [Glaser 1960, Glaser 1970]
- in addition to racemization activity, enzyme exhibits DNA gyrase activity by preventing DNA binding of gyrase. Sequestration of gyrase results in inhibition of all reactions catalyzed by DNA gyrase. Overexpression additionally provides protection against ciprofloxacin; Mycolicibacterium smegmatis [Sengupta 2008a]
- the enzyme uses a two-base mechanism involving a deprotonation of the substrate at the alpha-position to form an anionic intermediate, followed by a reprotonation in the opposite stereochemical sense. Cys73 is responsible for the deprotonation of D-glutamate and Cys184 is responsible for the deprotonation of L-glutamate; Limosilactobacillus fermentum [Glavas 2001]
- D-Glu -> L-Glu; Lactiplantibacillus plantarum, Limosilactobacillus fermentum, Pediococcus pentosaceus, Escherichia coli, Levilactobacillus brevis, Lactobacillus sp., Bacillus subtilis, Bacillus subtilis CU741, Bacillus pumilus, Staphylococcus haemolyticus, Lacticaseibacillus casei, Lactic acid bacteria, Pediococcus acidilactici, Leuconostoc lactis [Adams 1972, Soda 1991, Glaser 1960, Diven 1969, Glaser 1970, Nakajima 1986, Glavas 1997, Ashiuchi 1993, Choi 1991, Doublet 1996, Yagasaki 1995, Gallo 1993a, Tanner 1994, Choi 1994, Choi 1992, Ashiuchi 1998, Liu 1997, Ashiuchi 1995, Ho 1995, Pucci 1995, Doublet 1994, Yoshimura 1993, Doublet 1993, Tanner 1993, Gallo 1993b]
- D-Glu -> L-Glu; further papers [Nakajima 1988]
- D-glutamate -> L-glutamate; Aquifex pyrophilus, Fusobacterium varium, Fusobacterium varium NCTC 10560 / ATCC 8501, Bacillus anthracis [Okrasa 2008, Ramezani 2011, Whalen 2011]
- D-glutamate <=> L-glutamate; Bacillus subtilis, Limosilactobacillus fermentum, Helicobacter pylori, Lactiplantibacillus plantarum, Lactiplantibacillus plantarum NC8, Mycobacterium tuberculosis, Mycobacterium tuberculosis ATCC 25618 / H37Rv, Burkholderia cenocepacia [Taal 2004, Schonfeld 2004, de Almeida Leone 2008, Boehmer 2013, Prosser 2016, Israyilova 2016]
- D-glutamate <=> L-glutamate (D-Glu binding structure, overview); Mycobacterium tuberculosis, Mycolicibacterium smegmatis, Mycobacterium tuberculosis ATCC 25618 / H37Rv, Mycolicibacterium smegmatis ATCC 700084 / mc(2)155 [Poen 2016]
- D-serine-O-sulfate <=> L-serine-O-sulfate; Helicobacter pylori [de Almeida Leone 2008]
- L-glutamate -> D-glutamate; Bacillus subtilis, Aquifex pyrophilus, Mycolicibacterium smegmatis, Bacillus licheniformis, Bacillus licheniformis WX-02, Fusobacterium varium, Fusobacterium varium NCTC 10560 / ATCC 8501 [Ashiuchi 1998, Puig 2006, Puig 2007, Sengupta 2008a, Whalen 2010, Jiang 2011, Ramezani 2011]
- L-glutamate -> D-glutamate (the enzyme provides bacteria with a source of D-glutamate for use in peptidoglycan biosynthesis); Limosilactobacillus fermentum [Glavas 2001]
- L-glutamate <=> D-glutamate; Bacillus subtilis, Limosilactobacillus fermentum, Bacillus anthracis, Streptococcus pyogenes, Escherichia coli, Helicobacter pylori, Mycobacterium tuberculosis [Taal 2004, Schonfeld 2004, Dodd 2007, May 2007, Kim 2007, Lundqvist 2007, Sengupta 2006]
- L-glutamate <=> D-glutamate (MurI enzymes from the Gram-positive species Staphylococcus aureus, Enterococcus faecalis and Enterococcus faecium share similar biophysical and biochemical characteristics that are distinct from Escherichia coli and Helicobacter pylori MurI); Staphylococcus aureus, Enterococcus faecalis, Enterococcus faecium [Lundqvist 2007]
- L-Homocysteinesulfinate -> D-Homocysteinesulfinate (slightly serves as substrate); Pediococcus pentosaceus [Nakajima 1988]
- L-Homocysteinesulfinate <=> D-Homocysteinesulfinate; Bacillus subtilis [Ashiuchi 1998]

References:
[Adams 1972] Adams, E. Amino acid racemases and epimerases (1972), The Enzymes, 3rd Ed. (Boyer, P. D. , ed. ), 6, 479-507.
[Soda 1991] Soda, K. PLP-dependent and independent amino acid racemase (1991), Enzymes Depend. Pyridoxal Phosphate Other Carbonyl Comp. Cofactors (Proc. Int. Symp. Vitam. B6 Carbonyl Catal. , Meeting Date 1990, Fukui T. , ed. ) Pergamon, Oxford, 8, 29-34.
[Glaser 1960] Glaser, L. Glutamic acid racemase from Lactobacillus arabinosus (1960), J. Biol. Chem., 235, 2095-2098.
[Diven 1969] Diven, W.F. Studies on amino acid racemase. II. Purification and properties of the glutamate racemase from Lactobacillus fermenti (1969), Biochim. Biophys. Acta, 191, 702-706.
[Glaser 1970] Glaser, L. Glutamic acid racemase (Lactobacillus plantarum) (1970), Methods Enzymol., 17A, 873-877.
[Nakajima 1986] Nakajima, N.; Tanizawa, K.; Tanaka, H.; Soda, K. Cloning and expression in Escherichia coli of the glutamate racemase gene from Pediococcus pentosaceus (1986), Agric. Biol. Chem., 50, 2823-2830.
[Glavas 1997] Glavas, S.; Tanner, M.E. The inhibition of glutamate racemase by D-N-hydroxyglutamate (1997), Bioorg. Med. Chem. Lett., 7, 2265-2270.
[Ashiuchi 1993] Ashiuchi, M.; Yoshimura, T.; Esaki, N.; Ueno, H.; Soda, K. Inactivation of glutamate racemase of Pediococcus pentosaceus with L-serine O-sulfate (1993), Biotechnol. Biochem., 57, 1978-1979.
[Choi 1991] Choi, S.Y.; Esaki, N.; Yoshimura, T.; Soda, K. Overproduction of glutamate racemase of Pediococcus pentosaceus in Escherchia coli clone cells and its purification (1991), Protein Expr. Purif., 2, 90-93.
[Doublet 1996] Doublet, P.; van Heijenoort, J.; Mengin-Lecreulx, D. Regulation of the glutamate racemase of Escherichia coli investigated by site-directed mutagenesis (1996), Microb. Drug Resist., 2, 43-49.
[Yagasaki 1995] Yagasaki, M.; Iwata, K.; Ishino, S.; Azuma, M.; Ozaki, A. Cloning, purification, and properties of a cofactor-independent glutamate racemase from Lactobacillus brevis ATCC 8287 (1995), Biosci. Biotechnol. Biochem., 59, 610-614.
[Gallo 1993a] Gallo, K.A.; Knowles, J.R. Purification, cloning, and cofactor independence of glutamate racemase from Lactobacillus (1993), Biochemistry, 32, 3981-3990.
[Tanner 1994] Tanner, M.E.; Miao, S. The synthesis and stability of aziridino-glutamate, an irreversible inhibitor of glutamate racemase (1994), Tetrahedron Lett., 35, 4073-4076.
[Choi 1994] Choi, S.Y.; Esaki, N.; Ashiuchi, M.; Yoshimura, T.; Soda, K. Bacterial glutamate racemase has high sequence similarity with myoglobins and forms an equimolar inactive complex with hemin (1994), Proc. Natl. Acad. Sci. USA, 91, 10144-10147.
[Choi 1992] Choi, S.Y.; Esaki, N.; Yoshimura, T.; Soda, K. Reaction mechanism of glutamate racemase, a pyridoxal phosphate-independent amino acid racemase (1992), J. Biochem., 112, 139-142.
[Ashiuchi 1998] Ashiuchi, M.; Tani, K.; Soda, K.; Misono, H. Properties of glutamate racemase from Bacillus subtilis IFO 3336 producing poly-gamma-glutamate (1998), J. Biochem., 123, 1156-1163.
[Liu 1997] Liu, L.; Yoshimura, T.; Endo, K.; Esaki, N.; Soda, K. Cloning and expression of the glutamate racemase gene of Bacillus pumilus (1997), J. Biochem., 121, 1155-1161.
[Ashiuchi 1995] Ashiuchi, M.; Yoshimura, T.; Kitamura, T.; Kawara, Y.; Nagai, J.; Gorlatov, S.; Esaki, N.; Soda, K. In vivo effect of GroESL on the folding of glutamate racemase of Escherichia coli (1995), J. Biochem., 117, 495-498.
[Ho 1995] Ho, H.T.; Falk, P.J.; Ervin, K.M.; Krishnan, B.S.; Discotto, L.F.; Dougherty, T.L.; Pucci, M.J. UDP-N-acetylmuramyl-L-alanine functions as an activator in the regulation of the Escherichia coli glutamate racemase activity (1995), Biochemistry, 34, 2464-2470.
[Pucci 1995] Pucci, M.J.; Thanassi, J.A.; Ho, H.T.; Falk, P.J.; Dougherty, T.J. Staphylococcus haemolyticus contains two D-glutamic acid biosynthetic activities, a glutamate racemase and a D-amino acid transaminase (1995), J. Bacteriol., 177, 336-342.
[Doublet 1994] Doublet, P.; van Heijenoort, J.; Mengin-Lecreulx, D. The glutamate racemase activity from Escherichia coli is regulated by peptidoglycan precursor UDP-N-acetylmuramoyl-L-alanine (1994), Biochemistry, 33, 5285-5290.
[Yoshimura 1993] Yoshimura, T.; Ashiuchi, M.; Esaki, N.; Kobatake, C.; Choi, S.Y.; Soda, K. Expression of glr (murI, dga) gene encoding glutamate racemase in Escherichia coli (1993), J. Biol. Chem., 268, 24242-24246.
[Doublet 1993] Doublet, P.; van Heijenoort, J.; Bohin, J.P.; Mengin-Lecreulx, D. The murI gene of Escherichia coli is an essential gene that encodes a glutamate racemase activity (1993), J. Bacteriol., 175, 2970-2979.
[Tanner 1993] Tanner, M.E.; Gallo, K.A.; Knowles, J.R. Isotope effects and the identification of catalytic residues in the reaction catalyzed by glutamate racemase (1993), Biochemistry, 32, 3998-4006.
[Gallo 1993b] Gallo, K.A.; Tanner, M.E.; Knowles, J.R. Mechanism of the reaction catalyzed by glutamate racemase (1993), Biochemistry, 32, 3991-3997.
[Nakajima 1988] Nakajima, N.; Tanizawa, K.; Tanaka, H.; Soda, K. Distribution of glutamate racemase in lactic acid bacteria and further characterization of the enzyme from Pediococcus pentosaceus (1988), Agric. Biol. Chem., 52, 3099-3104.
[Glavas 2001] Glavas, S.; Tanner, M.E. Active site residues of glutamate racemase (2001), Biochemistry, 40, 6199-6204.
[Oikawa 1999] Oikawa, T.; Watanabe, M.; Makiura, H.; Kusakabe, H.; Yamade, K.; Soda, K. Production of D-glutamate from L-glutamate with glutamate racemase and L-glutamate oxidase (1999), Biosci. Biotechnol. Biochem., 63, 2168-2173.
[Ashiuchi 2002] Ashiuchi, M.; Kuwana, E.; Yamamoto, T.; Komatsu, K.; Soda, K.; Misono, H. Glutamate racemase is an endogenous DNA gyrase inhibitor (2002), J. Biol. Chem., 277, 39070-39073.
[de Dios 2002] de Dios, A.; Prieto, L.; Martin, J.A.; Rubio, A.; Ezquerra, J.; Tebbe, M.; Lopez de Uralde, B.; Martin, J.; Sanchez, A.; LeTourneau, D.L.; McGee, J.E.; Boylan, C.; Parr, T.R., Jr.; Smith, M.C. 4-Substituted D-glutamic acid analogues: the first potent inhibitors of glutamate racemase (MurI) enzyme with antibacterial activity (2002), J. Med. Chem., 45, 4559-4570.
[Lee 2002] Lee, K.S.; Chi, Y.M.; Yu, Y.G. Effect of pressure on catalytic properties of glutamate racemase from Aquifex pyrophilus, an extremophilic bacteria (2002), J. Microbiol. Biotechnol., 12, 149-152.
[Hwang 1999] Hwang, K.Y.; Cho, C.S.; Kim, S.S.; Sung, H.C.; Yu, Y.G.; Cho, Y. Structure and mechanism of glutamate racemase from Aquifex pyrophilus (1999), Nat. Struct. Biol., 6, 422-426.
[Taal 2004] Taal, M.A.; Sedelnikova, S.E.; Ruzheinikov, S.N.; Baker, P.J.; Rice, D.W. Expression, purification and preliminary X-ray analysis of crystals of Bacillus subtilis glutamate racemase (2004), Acta Crystallogr. Sect. D, 60, 2031-2034.
[Lee 2005] Lee, K.S.; Park, S.M.; Hwang, K.Y.; Chi, Y.M. Crystallization and preliminary x-ray crystallographic studies of glutamate racemase from Lactobacillus fermenti (2005), Acta Crystallogr. Sect. F, F61, 199-201.
[Schonfeld 2004] Schonfeld, D.L.; Bornscheuer, U.T. Polarimetric assay for the medium-throughput determination of alpha-amino acid racemase activity (2004), Anal. Chem., 76, 1184-1188.
[Mobitz 2004] Mobitz, H.; Bruice, T.C. Multiple substrate binding states and chiral recognition in cofactor-independent glutamate racemase: a molecular dynamics study (2004), Biochemistry, 43, 9685-9694.
[Kada 2004] Kada, S.; Nanamiya, H.; Kawamura, F.; Horinouchi, S. Glr, a glutamate racemase, supplies D-glutamate to both peptidoglycan synthesis and poly-gamma-glutamate production in gamma-PGA-producing Bacillus subtilis (2004), FEMS Microbiol. Lett., 236, 13-20.
[Kimura 2004] Kimura, K.; Tran, L.S.; Itoh, Y. Roles and regulation of the glutamate racemase isogenes, racE and yrpC, in Bacillus subtilis (2004), Microbiology, 150, 2911-2920.
[Ruzheinikov 2005] Ruzheinikov, S.N.; Taal, M.A.; Sedelnikova, S.E.; Baker, P.J.; Rice, D.W. Substrate-induced conformational changes in Bacillus subtilis glutamate racemase and their implications for drug discovery (2005), Structure, 13, 1707-1713.
[Dodd 2007] Dodd, D.; Reese, J.G.; Louer, C.R.; Ballard, J.D.; Spies, M.A.; Blanke, S.R. Functional comparison of the two Bacillus anthracis glutamate racemases (2007), J. Bacteriol., 189, 5265-5275.
[May 2007] May, M.; Mehboob, S.; Mulhearn, D.C.; Wang, Z.; Yu, H.; Thatcher, G.R.; Santarsiero, B.D.; Johnson, M.E.; Mesecar, A.D. Structural and functional analysis of two glutamate racemase isozymes from Bacillus anthracis and implications for inhibitor design (2007), J. Mol. Biol., 371, 1219-1237.
[Kim 2007] Kim, K.H.; Bong, Y.J.; Park, J.K.; Shin, K.J.; Hwang, K.Y.; Kim, E.E. Structural basis for glutamate racemase inhibition (2007), J. Mol. Biol., 372, 434-443.
[Puig 2006] Puig, E.; Garcia-Viloca, M.; Gonzalez-Lafont, A.; Lluch, J.M. On the ionization state of the substrate in the active site of glutamate racemase. A QM/MM study about the importance of being zwitterionic (2006), J. Phys. Chem. A, 110, 717-725.
[Puig 2007] Puig, E.; Garcia-Viloca, M.; Gonzalez-Lafont, A.; Lluch, J.M.; Field, M.J. New insights into the reaction mechanism catalyzed by the glutamate racemase enzyme: pH titration curves and classical molecular dynamics simulations (2007), J. Phys. Chem. B, 111, 2385-2397.
[Lundqvist 2007] Lundqvist, T.; Fisher, S.L.; Kern, G.; Folmer, R.H.; Xue, Y.; Newton, D.T.; Keating, T.A.; Alm, R.A.; de Jonge, B.L. Exploitation of structural and regulatory diversity in glutamate racemases (2007), Nature, 447, 817-822.
[Sengupta 2006] Sengupta, S.; Shah, M.; Nagaraja, V. Glutamate racemase from Mycobacterium tuberculosis inhibits DNA gyrase by affecting its DNA-binding (2006), Nucleic Acids Res., 34, 5567-5576.
[Geng 2008] Geng, B.; Breault, G.; Comita-Prevoir, J.; Petrichko, R.; Eyermann, C.; Lundqvist, T.; Doig, P.; Gorseth, E.; Noonan, B. Exploring 9-benzyl purines as inhibitors of glutamate racemase (MurI) in Gram-positive bacteria (2008), Bioorg. Med. Chem. Lett., 18, 4368-4372.
[Basarab 2008] Basarab, G.S.; Hill, P.J.; Rastagar, A.; Webborn, P.J. Design of Helicobacter pylori glutamate racemase inhibitors as selective antibacterial agents: a novel pro-drug approach to increase exposure (2008), Bioorg. Med. Chem. Lett., 18, 4716-4722.
[Breault 2008] Breault, G.A.; Comita-Prevoir, J.; Eyermann, C.J.; Geng, B.; Petrichko, R.; Doig, P.; Gorseth, E.; Noonan, B. Exploring 8-benzyl pteridine-6,7-diones as inhibitors of glutamate racemase (MurI) in gram-positive bacteria (2008), Bioorg. Med. Chem. Lett., 18, 6100-6103.
[Geng 2009] Geng, B.; Basarab, G.; Comita-Prevoir, J.; Gowravaram, M.; Hill, P.; Kiely, A.; Loch, J.; Macpherson, L.; Morningstar, M.; Mullen, G.; Osimboni, E.; Satz, A.; Eyermann, C.; Lundqvist, T. Potent and selective inhibitors of Helicobacter pylori glutamate racemase (MurI): Pyridodiazepine amines (2009), Bioorg. Med. Chem. Lett., 19, 930-936.
[Okrasa 2008] Okrasa, K.; Levy, C.; Hauer, B.; Baudendistel, N.; Leys, D.; Micklefield, J. Structure and mechanism of an unusual malonate decarboxylase and related racemases (2008), Chem. Eur. J., 14, 6609-6613.
[Sengupta 2008a] Sengupta, S.; Nagaraja, V. Inhibition of DNA gyrase activity by Mycobacterium smegmatis MurI (2008), FEMS Microbiol. Lett., 279, 40-47.
[Sengupta 2008b] Sengupta, S.; Ghosh, S.; Nagaraja, V. Moonlighting function of glutamate racemase from Mycobacterium tuberculosis: racemization and DNA gyrase inhibition are two independent activities of the enzyme (2008), Microbiology, 154, 2796-2803.
[de Almeida Leone 2008] de Almeida Leone, P.; Carroll, A.R.; Towerzey, L.; King, G.; McArdle, B.M.; Kern, G.; Fisher, S.; Hooper, J.N.; Quinn, R.J. Exiguaquinol: a novel pentacyclic hydroquinone from Neopetrosia exigua that inhibits Helicobacter pylori MurI (2008), Org. Lett., 10, 2585-2588.
[De Jonge 2009] De Jonge, B.; Kutschke, A.; Uria-Nickelsen, M.; Kamp, H.; Mills, S. Pyrazolopyrimidinediones are selective agents for Helicobacter pylori that suppress growth through inhibition of glutamate racemase (MurI) (2009), Antimicrob. Agents Chemother., 53, 3331-3336.
[Potrykus 2009] Potrykus, J.; Flemming, J.; Bearne, S. Kinetic characterization and quaternary structure of glutamate racemase from the periodontal anaerobe Fusobacterium nucleatum (2009), Arch. Biochem. Biophys., 491, 16-24.
[Mehboob 2009] Mehboob, S.; Guo, L.; Fu, W.; Mittal, A.; Yau, T.; Truong, K.; Johlfs, M.; Long, F.; Fung, L.; Johnson, M. Glutamate racemase dimerization inhibits dynamic conformational flexibility and reduces catalytic rates (2009), Biochemistry, 48, 7045-7055.
[Puig 2009] Puig, E.; Mixcoha, E.; Garcia-Viloca, M.; González-Lafont, A.; Lluch, J. How the substrate D-glutamate drives the catalytic action of bacillus subtilis glutamate racemase (2009), J. Am. Chem. Soc., 131, 3509-3521.
[Spies 2009] Spies, M.; Reese, J.; Dodd, D.; Pankow, K.; Blanke, S.; Baudry, J. Determinants of catalytic power and ligand binding in glutamate racemase (2009), J. Am. Chem. Soc., 131, 5274-5284.
[Whalen 2010] Whalen, K.L.; Pankow, K.L.; Blanke, S.R.; Spies, M.A. Exploiting enzyme plasticity in virtual screening: high efficiency inhibitors of glutamate racemase (2010), ACS Med. Chem. Lett., 1, 9-13.
[Jiang 2011] Jiang, F.; Qi, G.; Ji, Z.; Zhang, S.; Liu, J.; Ma, X.; Chen, S. Expression of glr gene encoding glutamate racemase in Bacillus licheniformis WX-02 and its regulatory effects on synthesis of poly-gamma-glutamic acid (2011), Biotechnol. Lett., 33, 1837-1840.
[Ramezani 2011] Ramezani, M.; Resmer, K.L.; White, R.L. Glutamate racemization and catabolism in Fusobacterium varium (2011), FEBS J., 278, 2540-2551.
[Whalen 2011] Whalen, K.L.; Tussey, K.B.; Blanke, S.R.; Spies, M.A. Nature of allosteric inhibition in glutamate racemase: discovery and characterization of a cryptic inhibitory pocket using atomistic MD simulations and pKa calculations (2011), J. Phys. Chem. B, 115, 3416-3424.
[Basarab 2012] Basarab, G.S.; Hill, P.; Eyermann, C.J.; Gowravaram, M.; Kaeck, H.; Osimoni, E. Design of inhibitors of Helicobacter pylori glutamate racemase as selective antibacterial agents: incorporation of imidazoles onto a core pyrazolopyrimidinedione scaffold to improve bioavailabilty (2012), Bioorg. Med. Chem. Lett., 22, 5600-5607.
[Pal 2014] Pal, M.; Bearne, S.L. Inhibition of glutamate racemase by substrate-product analogues (2014), Bioorg. Med. Chem. Lett., 24, 1432-1436.
[Mixcoha 2012] Mixcoha, E.; Garcia-Viloca, M.; Lluch, J.M.; Gonzalez-Lafont, A. Theoretical analysis of the catalytic mechanism of Helicobacter pylori glutamate racemase (2012), J. Phys. Chem. B, 116, 12406-12414.
[Boehmer 2013] Boehmer, N.; Dautel, A.; Eisele, T.; Fischer, L. Recombinant expression, purification and characterisation of the native glutamate racemase from Lactobacillus plantarum NC8 (2013), Protein Expr. Purif., 88, 54-60.
[Dean 2015] Dean, S.F.; Whalen, K.L.; Spies, M.A. Biosynthesis of a novel glutamate racemase containing a site-specific 7-hydroxycoumarin amino acid enzyme-ligand promiscuity revealed at the atomistic level (2015), ACS Cent. Sci., 1, 364-373 .
[Prosser 2016] Prosser, G.A.; Rodenburg, A.; Khoury, H.; de Chiara, C.; Howell, S.; Snijders, A.P.; de Carvalho, L.P. Glutamate racemase is the primary target of beta-chloro-D-alanine in Mycobacterium tuberculosis (2016), Antimicrob. Agents Chemother., 60, 6091-6099 .
[Poen 2016] Poen, S.; Nakatani, Y.; Opel-Reading, H.K.; Lasse, M.; Dobson, R.C.; Krause, K.L. Exploring the structure of glutamate racemase from Mycobacterium tuberculosis as a template for anti-mycobacterial drug discovery (2016), Biochem. J., 473, 1267-1280 .
[Malapati 2018] Malapati, P.; Krishna, V.S.; Nallangi, R.; Srilakshmi, R.R.; Sriram, D. Identification and development of benzoxazole derivatives as novel bacterial glutamate racemase inhibitors (2018), Eur. J. Med. Chem., 145, 23-34 .
[Morayya 2015] Morayya, S.; Awasthy, D.; Yadav, R.; Ambady, A.; Sharma, U. Revisiting the essentiality of glutamate racemase in Mycobacterium tuberculosis (2015), Gene, 555, 269-276 .
[Li 2014] Li, Y.; Mortuza, R.; Milligan, D.L.; Tran, S.L.; Strych, U.; Cook, G.M.; Krause, K.L. Investigation of the essentiality of glutamate racemase in Mycobacterium smegmatis (2014), J. Bacteriol., 196, 4239-4244 .
[Oh 2015] Oh, S.Y.; Richter, S.G.; Missiakas, D.M.; Schneewind, O. Glutamate racemase mutants of Bacillus anthracis (2015), J. Bacteriol., 197, 1854-1861 .
[Liechti 2018] Liechti, G.; Singh, R.; Rossi, P.; Gray, M.; Adams, N.; Maurelli, A. Chlamydia trachomatis dapF encodes a bifunctional enzyme capable of both D-glutamate racemase and diaminopimelate epimerase activities (2018), mBio, 9, pii: e00204-18 .
[Zhang 2016] Zhang, J.; Liu, J.; Ling, J.; Tong, Z.; Fu, Y.; Liang, M. Inactivation of glutamate racemase (MurI) eliminates virulence in Streptococcus mutans (2016), Microbiol. Res., 186-187, 1-8 .
[Israyilova 2016] Israyilova, A.; Buroni, S.; Forneris, F.; Scoffone, V.C.; Shixaliyev, N.Q.; Riccardi, G.; Chiarelli, L.R. Biochemical characterization of glutamate racemase - a new candidate drug target against Burkholderia cenocepacia infections (2016), PLoS ONE, 11, e0167350 .
[Ferla 2017] Ferla, M.P.; Brewster, J.L.; Hall, K.R.; Evans, G.B.; Patrick, W.M. Primordial-like enzymes from bacteria with reduced genomes (2017), Mol. Microbiol., 105, 508-524 .